Organism: Homo sapiens

Complexes listed under this subunit:
1. ERCC6L, [this subunit] [PDB; PDB:5jno]

Subunit: BEND3